Ligand: S1PR1
Organism: Homo sapiens
Protein name: Sphingosine 1-phosphate receptor 1

Receptors in cell-cell communication lists:
1. HTR1A (5-hydroxytryptamine receptor 1A): listed by Cellinker (via LIANA)